Candidate Homo sapiens genes, from OCR of the figure and alias matching: AR, PRKAR1A, PRKAR1B, PRKAR2A, PRKAR2B, PRKACA, PRKACB, PRKACG, CRK, MAPK14, MAPK1, AIMP2, GRAP2, AHSA1, POLDIP2, MAPK11, MAPK12, MAPK13, PPARGC1A, PPARA, PPARD, PPARG, UCP1

Caption: β-adrenergic receptor signaling regulates lipid metabolism and thermogenesis through PPAR nuclear hormone receptors. Following stimulation of the β-adrenergic receptor (AR) with catecholamines (CAs), a PKA–p38-Mapk-based signaling pathway induces the transcriptional coactivator Pgc-1α via phosphorylation. Pgc-1α promotes PPARα and PPARγ function in lipid catabolism, ketogenesis and Ucp1-mediated thermogenesis in mitochondria. FA, fatty acid; P, phosphate; p38 Mapk, p38 mitogen-activated protein kinase; PKA, protein kinase A; Pgc-1α, PPARγ coactivator-1α; PPARα, peroxisome proliferator-activated receptor-α; PPARγ, peroxisome proliferator-activated receptor-γ; Ucp1, uncoupling protein-1
Paper: Molecular Mechanisms of Lipid-Based Metabolic Adaptation Strategies in Response to Cold. Gang Wu, et al. Cells. 2023 May;12(10). PMC10216534, F4
Pathway figure: Beta-adrenergic receptor signaling regulates lipid metabolism and thermogenesis through PPAR nuclear hormone receptors
